Schematic illustration of the proposed mechanism for H2R/H3R to alleviate microglia-induced neuroinflammation
Histamine 2/3 receptor agonists alleviate perioperative neurocognitive disorders by inhibiting microglia activation through the PI3K/AKT/FoxO1 pathway in aged rats. Yi-Nan Chen, et al. J Neuroinflammation. 2020;17:217. PMC7374916, F10

A schematic illustration of the proposed mechanism for H2R/H3R to alleviate microglia-induced neuroinflammation. LPS or stress activates TLR4 and induces microglia to release inflammatory cytokines. PI3K/AKT/FoxO1 axis, as the downstream of TLR4, provides a self-limiting mechanism by which microglia avoid inappropriate long-term overactivation. H2R/H3R can activate PI3K/AKT/FoxO1 signaling, trigger the phosphorylation and nuclear exclusion of FoxO1, and inhibit microglia TLR4 expression and TLR4-mediated inflammatory cytokine release

Text mining of the figure suggests these Homo sapiens genes: TLR4, IL1B, FOXO1
